alpha-D-glucose 1-phosphate (Homo sapiens): relations recorded in INOH
Pathway Commons derived these pairs by rule from the database's reactions. Any PMIDs belong to those reactions, and may not test the pair. Where INOH names a whole class, such as kinases, every member is listed, tested or not.

alpha-D-glucose 1-phosphate is produced from Diphosphate.